norclozapine
Homo sapiens, Comparative Toxicogenomics Database, MeSH C058272

Norclozapine results in decreased expression of mRNA:
- HTR2A (PMID 14751426)

Interactions in context:
- CYP1A1 protein results in increased chemical synthesis of norclozapine (PMID 18809730)
- [Ciprofloxacin results in decreased activity of CYP1A2 protein] which results in increased abundance of norclozapine (PMID 11151749)
- CYP1A2 protein results in increased chemical synthesis of norclozapine (PMID 18809730)
- Fluvoxamine inhibits the reaction [CYP1A2 protein results in increased chemical synthesis of norclozapine] (PMID 18809730)
- CYP1B1 protein results in increased chemical synthesis of norclozapine (PMID 18809730)
- CYP2C19 protein results in increased chemical synthesis of norclozapine (PMID 18809730)
- CYP2C8 protein results in increased chemical synthesis of norclozapine (PMID 18809730)
- CYP2C9 protein results in increased chemical synthesis of norclozapine (PMID 18809730)
- CYP2D6 protein results in increased chemical synthesis of norclozapine (PMID 18809730)
- CYP2J2 protein results in increased chemical synthesis of norclozapine (PMID 18809730)
- CYP3A4 protein results in increased chemical synthesis of norclozapine (PMID 18809730)
- Ketoconazole inhibits the reaction [CYP3A4 protein results in increased chemical synthesis of norclozapine] (PMID 18809730)
- CYP3A5 protein results in increased chemical synthesis of norclozapine (PMID 18809730)
